AgaR2 - Streptococcaceae
Streptococcaceae, RegPrecise 3

Biological process: N-acetylgalactosamine utilization
Effector: N-acetylgalactosamine
Regulator family: GntR/Others
Regulator type: Transcription factor
Regulation mode: repressor
Genomes: Streptococcus pyogenes M1 GAS (2 genes); Streptococcus uberis 0140J (3 genes); Streptococcus suis 05ZYH33 (9 genes); Streptococcus dysgalactiae subsp. equisimilis GGS_124 (3 genes); Streptococcus equi subsp. zooepidemicus MGCS10565 (3 genes)
Most common sites: AAGTGGTTATAACAAGTT, AAGTGTTTATAACCAGTT, ATATGGTTATAACCAGTT, AACTGGTTATAACCAGAA, TTGTGGTTATGTCCAGTA, TACTGGACATAACCACAA

Regulated gene orthologs, most conserved first:
- agaS (Predicted galactosamine-6-phosphate isomerase (EC 5.3.1.-)): 5 of 5 genomes (SPy0716, SUB0039, SSU05_0195, SDEG_0676, Sez_0738)
- agaR2 (N-acetylgalactosamine utilization transcriptional regulator AgaR2, GntR family): 4 of 5 genomes (SPy0715, SUB0038, SDEG_0675, Sez_0737)
- agaY (Tagatose 1,6-diphosphate aldolase (EC 4.1.2.40)): 4 of 5 genomes (SUB0040, SSU05_1258, SDEG_0677, Sez_0739)
- agaA (N-acetylgalactosamine-6-phosphate deacetylase (EC 3.5.1.25)): 1 of 5 genomes (SSU05_1259)
- agaR (N-acetylgalactosamine utilization transcriptional regulator AgaR, GntR family): 1 of 5 genomes (SSU05_0448)
- bgaC (Beta-galactosidase (EC 3.2.1.23)): 1 of 5 genomes (SSU05_0449)
- gadV (Predicted galactosamine disaccharide-specific PTS, EIIB component (EC 2.7.1.69)): 1 of 5 genomes (SSU05_0450)
- gadW (Predicted galactosamine disaccharide-specific PTS, EIIC component (EC 2.7.1.69)): 1 of 5 genomes (SSU05_0451)
- gadE (Predicted galactosamine disaccharide-specific PTS, EIID component (EC 2.7.1.69)): 1 of 5 genomes (SSU05_0452)
- gadF (Predicted galactosamine disaccharide-specific PTS, EIIA component (EC 2.7.1.69)): 1 of 5 genomes (SSU05_0453)
